CIB1 (calcium and integrin binding 1 (calmyrin))
Signalling relations curated in SPIKE. Organism: Homo sapiens.

- Downstream: CIB1 activates (+) PAK1 by physical interaction [Leisner 2005, PMID 16061695]
- Interacts with: CCNB1 [PMID 8756624]; CCNE1 [PMID 8756624]; NCOA1 [PMID 17254967]; PSEN2 [PMID 10366599]; PPP3CA [PMID 15890360]; EXOSC10 (Y2H) [PMID 17145710]; CDK4 (IP) [PMID 9106657]; WASL (IP) [PMID 16582881]; TRAF2 (Y2H) [PMID 16189514]; CCND1 (IP) [PMID 9106657]; COPS5 [PMID 12082530]; NBR1 (IP) [PMID 16713569]; ITGA2 (IP) [PMID 16582881]; KPNA2 [PMID 15057270]; PIK3R4 [PMID 17254966]; STMN1 (IP) [PMID 15652749]; ARHGDIA (Y2H) [PMID 16169070]